Automatic matches of the figure's words to Homo sapiens gene names (unchecked): SIGLEC11, MTOR, TGFB1

Caption: Graphical illustration of the mechanism. SIGLEC11 is upregulated in TAMs. Overexpression of SIGLEC11 promotes the polarization of macrophages to M2 phenotype by promoting the phosphorylation of AKT–mTOR pathway in macrophages and regulating the secretion of macrophages cytokines. Alterations of these immune regulatory elements caused by TAMs play a vital role in immunosuppression. SIGLEC, sialic acid-binding immunoglobulin-like lectin; TAMs, tumor-associated macrophages
Paper: SIGLEC11 promotes M2 macrophage polarization through AKT–mTOR signaling and facilitates the progression of gastric cancer. Jingxin Yin, et al. J Immunother Cancer. 2025;13(1). PMC11748936, F7
Pathway figure: SIGLEC11 promotes M2 macrophage polarization through AKT–mTOR signaling and facilitates the progression of gastric cancer
